MNXR119472: L-lyxonate hydro-lyase

Reaction: L-lyxonate (MNXM1364065) = 2-dehydro-3-deoxy-L-arabinonate (MNXM727326) + H2O (WATER)
Mass and charge balanced.
EC numbers: 4.2.1.176 (L-lyxonate dehydratase)

The same reaction in each source database:
- KEGG R12761 (L-lyxonate hydro-lyase): L-Lyxonate <=> 2-Dehydro-3-deoxy-L-arabinonate + H2O
- MetaCyc RXN-15590: L-lyxonate => 2-dehydro-3-deoxy-L-pentonate + H2O
- Rhea 62436: L-lyxonate = 2-dehydro-3-deoxy-L-arabinonate + H2O
- ModelSEED rxn42632: D-Xylonate = H2O + 2-dehydro-3-deoxy-L-arabinonate
